Protein: Grk2 (G protein-coupled receptor kinase 2)
Species: Rattus norvegicus
Database: PhosphoSitePlus regulatory sites
Protein type: EC 2.7.11.15; KINASE; Kinase, protein; Protein kinase, AGC; Protein kinase, Ser/Thr (non-receptor)
UniProt: P26817

Modified sites with a known effect (1):
- S29 phosphorylation: ATPAARAsKKILLPE | function: intracellular localization; enzymatic activity, induced | PMID 20194499
